RHEA:38615: cyclic ADP-beta-D-ribose + H2O = ADP-D-ribose

Left side:
- cyclic ADP-beta-D-ribose [cyclic ADP-β-D-ribose(2−)]: CHEBI:73672; formula C15H19N5O13P2, charge -2; SMILES N=c1c2ncn3c2ncn1[C@@H]1O[C@H](COP(=O)([O-])OP(=O)([O-])OC[C@H]2O[C@@H]3[C@H](O)[C@@H]2O)[C@@H](O)[C@H]1O
- H2O [water]: CHEBI:15377; formula H2O, charge 0; SMILES O
Right side:
- ADP-D-ribose [ADP-D-ribose(2−)]: CHEBI:57967; formula C15H21N5O14P2, charge -2; SMILES Nc1ncnc2c1ncn2[C@@H]1O[C@H](COP(=O)([O-])OP(=O)([O-])OC[C@H]2OC(O)[C@H](O)[C@@H]2O)[C@@H](O)[C@H]1O
Reaction SMILES (left to right): N=C1C2=C3N=CN1[C@@H]1O[C@H](COP(=O)([O-])OP(=O)([O-])OC[C@H]4O[C@H]([C@H](O)[C@@H]4O)N3C=N2)[C@@H](O)[C@H]1O.[H]O[H]>>NC1=C2/N=C\N([C@@H]3O[C@H](COP(=O)([O-])OP(=O)([O-])OC[C@H]4OC(O)[C@H](O)[C@@H]4O)[C@@H](O)[C@H]3O)C2=NC=N1
Status: approved, chemically balanced.
Gene Ontology function: GO:0061809 NAD+ nucleosidase activity, cyclic ADP-ribose generating
Cross-references: KEGG R10630; MetaCyc RXN-13873
Comment: RHEA:38615 part of RHEA:16301

Enzymes curated in Swiss-Prot (4 proteins, 3 organisms):
- Homo sapiens (Human): CD38, ADP-ribosyl cyclase/cyclic ADP-ribose hydrolase 1 (P28907; physiological direction left-to-right; experimental; PMID:7961800, PMID:8253715); BST1, ADP-ribosyl cyclase/cyclic ADP-ribose hydrolase 2 (Q10588; physiological direction left-to-right; experimental; PMID:7805847)
- Mus musculus (Mouse): Bst1, ADP-ribosyl cyclase/cyclic ADP-ribose hydrolase 2 (Q64277; physiological direction left-to-right; by similarity)
- Rattus norvegicus (Rat): Bst1, ADP-ribosyl cyclase/cyclic ADP-ribose hydrolase 2 (Q63072; physiological direction left-to-right; by similarity)

Literature: PMID:7805847, PMID:8235624, PMID:11866528
